SynGO synapse annotation of Ptch1
GO-CAM causal activity model. Organism: Rattus norvegicus.
Rationale: Figure 2E-F. Immunofluorescence labeling of Ptch in mature hippocampal neurons (20 div) shows localization in dendrites as well as puncta in spines, which overlap with presynaptic marker bassoon. Figure 3. Immunogold labeling for Ptch in P2 hippocampus shows localization in the growth cones of newly generated migrating neurons. Figures 4 and 5. Immunogold labeling shows Ptch at postsynapses of mature neurons in the CA1 and CA3 stratum radiatum of the adult hippocampus (Fig 4) and specifically enriched in spine heads (Fig. 5A,B). Figure 6A,C,E,G. Postsynaptic distribution of Ptch in the dentate gyrus is enriched in spines and spine heads. Beyond postsynaptic localization, Figure 8 suggests Ptch may associate with synaptic spinules and autophagosomes in the CA3 mossy terminal area of the adult hippocampus. based on the protein's transmembrane topology, "integral component of ..." was selected. Experimental description: "Cultures of hippocampal neurons were prepared from embryonic day 17 rat brains as described previously (Mattson et al., 1989; Bushlin et al., 2008). Dissociated neurons were plated at a low density (<100 cells/mm2) on coverslips coated with poly-D-lysine." "The antibody to Ptch was produced against a region of human Ptch that has a high sequence homology between human and rodent. This antibody has been shown to label the commissural axons of embryonic mouse and dissociated dorsal spinal neurons, both of which are Shh-responsive cells (Parra and Zou, 2010). In the present study, we confirmed the specificity of this Ptch antibody by demonstrating that it recognized the expected ~130-kDa band on immunoblots from tissue lysates of rat hippocampus and cerebellum and that the band was absent in the lysates of Ptch-/- MEFs (mouse embryonic fibroblasts; Fig. 1B)." Abcam, ab53715
Gene products: Ptch1

Annotated activities:
1. activity of Ptch1 [PMID 21618238]
   occurs in: postsynaptic membrane [PMID 21618238]